Curated chemical-gene interactions, Comparative Toxicogenomics Database
Organism: Canis lupus familiaris

Effects on cell and tissue processes:
- the compound results in increased apoptotic DNA fragmentation, in Tendons, Cells, Cultured (PMID 18027099)
- the compound results in increased apoptotic DNA fragmentation, in Chondrocytes, Cells, Cultured (PMID 18027099)
- the compound results in increased apoptotic process, in Tendons, Cells, Cultured (PMID 18027099)
- the compound results in increased apoptotic process, in Chondrocytes, Cells, Cultured (PMID 18027099)
- the compound results in decreased cell population proliferation, in Tendons, Cells, Cultured (PMID 18027099)
- the compound results in decreased cell population proliferation, in Chondrocytes, Cells, Cultured (PMID 18027099)

Compound: Enrofloxacin (MeSH D000077422)
